COPB1: innate immunity interactions
Curated in InnateDB. Organism: Homo sapiens.

RNF2 (RING1B) physically associates with COPB1 (physical association). anti bait coimmunoprecipitation, epithelial cell, prostate gland, PMID 24457600
TAP1 physically associates with COPB1 (physical association). unspecified method, B cell, lymphoma cell line, PMID 11884415